MNXR165423: protein-tyrosine-phosphatase

Reaction: L-tyrosyl-[protein] + phosphate = O-phospho-L-tyrosyl-[protein] + H2O
Not balanced or not checked.
EC numbers: 3.1.3.48 (protein-tyrosine-phosphatase)

The same reaction in each source database:
- Rhea 10684: O-phospho-L-tyrosyl-[protein] + H2O = L-tyrosyl-[protein] + phosphate
